Caption: Proposed signaling pathway for MTII-LRP chemotaxis. MTII binds LRP1 and LRP2, which engage in receptor cross-talk, recruiting TrkA. This pathway likely activates Ca2+ channels and release of Ca2+ from internal stores such as the endoplasmic reticulum, resulting in a large change in intracellular Ca2+ levels. This would activate CaMKII and PKA and culminate in growth cone attraction. In the event of a loss of LRP1 or LRP2, the receptor cross-talk cannot occur, and, therefore, there is no growth cone turning. If TrkA is inhibited, then it is likely that a small influx of Ca2+ occurs through a TrkA-independent LRP1/2-dependent process, activating calcineurin and the repulsive pathway.
Paper: Low-density Lipoprotein Receptor-related Proteins in a Novel Mechanism of Axon Guidance and Peripheral Nerve Regeneration. Lila M. Landowski, et al. J Biol Chem. 2016 Jan 15;291(3):1092-1102. PMC4714193, F5
Pathway figure: Proposed signaling pathway for MTII-LRP chemotaxis
